MiR-361-5p/abca1 and MiR-196-5p/arhgef12 Axis Involved in Gamma-Sitosterol Inducing Dual Anti-Proliferative Effects on Bronchial Epithelial Cells of Chronic Obstructive Pulmonary Disease
MiR-361-5p/abca1 and MiR-196-5p/arhgef12 Axis Involved in γ-Sitosterol Inducing Dual Anti-Proliferative Effects on Bronchial Epithelial Cells of Chronic Obstructive Pulmonary Disease. Hui-fen Shen, et al. Int J Chron Obstruct Pulmon Dis. 2021;16:2741-2753. PMC8502110, F5

Potential mechanism of GS exerting biological activity. Under physiological condition, relatively more miR-361-5p and less miR-196-5p in BECs respective targeting bact1 and arhgef12 3ʹUTR result to low BCAT1 and high ARHGEF12 protein expressions. In one way, as an enzyme metabolizing BCKAS to BCAAS, low expressed BCAT1 decrease BCAAS production, which merely partial activate mTOR-pS6K pathway and slightly promoting BECs proliferation. In another way, high expressed ARHGEF12 protein activate and subsequently promote ROCK and PTEN expressions, the later inhibit mTOR-pS6K pathway and result to anti-proliferation of BECs. In contrast, under COPD condition, the levels of miR-361-5p and miR-196-5p are reversed, which cause enhanced BCAAS-mTOR-pS6K and weakened RhoA-ROCK-PTEN pathway result to BECs proliferation. The biological activities of GS are simultaneously inhibits miR-196-5p and promote miR-361-5p levels in order to ameliorate mTOR-pS6K pathway, finally exert anti-proliferation of BECs in COPD.

Text mining of the figure suggests these Homo sapiens genes: BCAT1, COPD, MTOR, PTEN, RHOA, ARHGEF12
